Reaction: Indole-3-acetate + Oxygen <=> 3-Methyldioxyindole + CO2
KEGG reaction R03092

Equation:
Indole-3-acetate + Oxygen <=> 3-Methyldioxyindole + CO2

Compounds:
  Oxygen (C00007, O2)
  CO2 (C00011, CO2)
  Indole-3-acetate (C00954, C10H9NO2)
  3-Methyldioxyindole (C05834, C9H9NO2)

Substrate-product pairs:
  Indole-3-acetate / 3-Methyldioxyindole (RC00849)

Pathways:
  Tryptophan metabolism (map00380)
